A biochemical reaction

## Equation
5'-Deoxyadenosine + H2O <=> 5'-Deoxyinosine + Ammonia

## Compounds
- H2O (C00001, H2O)
- Ammonia (C00014, NH3)
- 5'-Deoxyadenosine (C05198, C10H13N5O3)
- 5'-Deoxyinosine (C21102, C10H12N4O4)

## Substrate-product pairs
- 5'-Deoxyadenosine / 5'-Deoxyinosine (RC00477)

The reaction described above: 5'-deoxyadenosine aminohydrolase
KEGG reaction R11094

## Enzymes
- 5'-deoxyadenosine deaminase (EC 3.5.4.41)

## Cross-references
- RHEA: 42895
